Cadmium Chloride
Mytilus edulis, Comparative Toxicogenomics Database, MeSH D019256

Cadmium Chloride results in decreased expression of mRNA:
- POLR2G, RPL35A, WSCD2 (PMID 25016106)

Cadmium Chloride results in increased expression of mRNA:
- RPS4, RRM2, SEC61A2 (PMID 25016106)

Interactions in context:
- [lead chloride co-treated with Cadmium Chloride] results in decreased expression of POLR2G mRNA (PMID 25016106)
- [lead chloride co-treated with Cadmium Chloride] results in increased expression of RFT1 mRNA (PMID 25016106)
- [lead chloride co-treated with Cadmium Chloride] results in increased expression of RPL13A mRNA (PMID 25016106)
- [lead chloride co-treated with Cadmium Chloride] results in increased expression of RPL6 mRNA (PMID 25016106)
- [lead chloride co-treated with Cadmium Chloride] results in decreased expression of RPS10 mRNA (PMID 25016106)
- [lead chloride co-treated with Cadmium Chloride] results in increased expression of RRM2 mRNA (PMID 25016106)
- [lead chloride co-treated with Cadmium Chloride] results in increased expression of SACS mRNA (PMID 25016106)
- [lead chloride co-treated with Cadmium Chloride] results in increased expression of SEC61A2 mRNA (PMID 25016106)
- [lead chloride co-treated with Cadmium Chloride] results in increased expression of WSCD2 mRNA (PMID 25016106)
- [lead chloride co-treated with Cadmium Chloride] results in increased expression of XBP1 mRNA (PMID 25016106)
